Organism: Salmonella newport (strain SL254)

Sub-pathway: protein N(6)-(lipoyl)lysine from lipoate
Step 1 of 2: Lipoate-protein ligase A, gene lplA (SNSL254_A4933), UniProt B4T4I0, EC 6.3.1.20
  L-lysyl-[lipoyl-carrier protein] + (R)-lipoate + ATP = N(6)-[(R)-lipoyl]-L-lysyl-[lipoyl-carrier protein] + AMP + diphosphate + H(+) [RHEA:49288]
  Location: Cytoplasm
  Function: Catalyzes both the ATP-dependent activation of exogenously supplied lipoate to lipoyl-AMP and the transfer of the activated lipoyl onto the lipoyl domains of lipoate-dependent enzymes.
  Evidence for the pathway: by sequence model
Step 2 of 2: Lipoate-protein ligase A, gene lplA (SNSL254_A4933), UniProt B4T4I0, EC 6.3.1.20
  L-lysyl-[lipoyl-carrier protein] + (R)-lipoate + ATP = N(6)-[(R)-lipoyl]-L-lysyl-[lipoyl-carrier protein] + AMP + diphosphate + H(+) [RHEA:49288]
  Location: Cytoplasm
  Function: Catalyzes both the ATP-dependent activation of exogenously supplied lipoate to lipoyl-AMP and the transfer of the activated lipoyl onto the lipoyl domains of lipoate-dependent enzymes.
  Evidence for the pathway: by sequence model

Pathway: protein lipoylation via exogenous pathway (protein modification) in Salmonella newport (strain SL254).
